Reaction catalysed:
- D-glyceraldehyde 3-phosphate = dihydroxyacetone phosphate
Rhea reactions: D-glyceraldehyde 3-phosphate = dihydroxyacetone phosphate (RHEA:18585)
Pathways recorded on its proteins:
- Carbohydrate degradation; glycolysis; D-glyceraldehyde 3-phosphate from glycerone phosphate (649)
- Carbohydrate biosynthesis; gluconeogenesis (648)
- Carbohydrate biosynthesis; Calvin cycle (4)
- Carbohydrate degradation; glycolysis; pyruvate from D-glyceraldehyde 3-phosphate (1)
- Polyol metabolism; glycerol degradation (1)

- Mesomycoplasma hyopneumoniae (strain 7448) (Mycoplasma hyopneumoniae): tpiA (Q4A8R0)
- Mesomycoplasma hyopneumoniae (strain J / ATCC 25934 / NCTC 10110) (Mycoplasma hyopneumoniae): tpiA (Q4AAM8)
- Mesomycoplasma hyorhinis (Mycoplasma hyorhinis): tpiA (P50919)
- Mesorhizobium japonicum (strain LMG 29417 / CECT 9101 / MAFF 303099) (Mesorhizobium loti (strain MAFF 303099)): tpiA (Q98ME7)
- Metallosphaera sedula (strain ATCC 51363 / DSM 5348 / JCM 9185 / NBRC 15509 / TH2): tpiA (A4YGQ6)
- Methanobacterium bryantii: tpiA (O74025)
- Methanobrevibacter smithii (strain ATCC 35061 / DSM 861 / OCM 144 / PS): tpiA (A5ULP6)
- Methanocaldococcus jannaschii (strain ATCC 43067 / DSM 2661 / JAL-1 / JCM 10045 / NBRC 100440) (Methanococcus jannaschii): tpiA (Q58923)
- Methanococcoides burtonii (strain DSM 6242 / NBRC 107633 / OCM 468 / ACE-M): tpiA (Q12UK2)
- Methanocorpusculum labreanum (strain ATCC 43576 / DSM 4855 / Z): tpiA (A2SSN5)
- Methanoculleus marisnigri (strain ATCC 35101 / DSM 1498 / JR1): tpiA (A3CV22)
- Methanopyrus kandleri (strain AV19 / DSM 6324 / JCM 9639 / NBRC 100938): tpiA (Q8TUT9)
- Methanosarcina acetivorans (strain ATCC 35395 / DSM 2834 / JCM 12185 / C2A): tpiA (Q8THB0)
- Methanosarcina barkeri (strain Fusaro / DSM 804): tpiA (Q46DY6)
- Methanosarcina mazei (strain ATCC BAA-159 / DSM 3647 / Goe1 / Go1 / JCM 11833 / OCM 88) (Methanosarcina frisia): tpiA (Q8PXE2)
- Methanothermobacter thermautotrophicus (strain ATCC 29096 / DSM 1053 / JCM 10044 / NBRC 100330 / Delta H) (Methanobacterium thermoautotrophicum): tpiA (O27120)
- Methanothermus fervidus (strain ATCC 43054 / DSM 2088 / JCM 10308 / V24 S): tpiA (Q9UWN5)
- Methylobacillus flagellatus (strain ATCC 51484 / DSM 6875 / VKM B-1610 / KT): tpiA (Q1GZK6)
- Methylococcus capsulatus (strain ATCC 33009 / NCIMB 11132 / Bath): tpiA (Q60B10)
- Moorella thermoacetica (strain ATCC 39073 / JCM 9320): tpiA (Q2RLU0)
- Moraxella sp: tpiA (Q01893)
- Moritella marina (Vibrio marinus): tpiA (P50921)
- Mus musculus (Mouse): Tpi1 (P17751)
- Mycobacterium avium (strain 104): tpiA (A0QHY3)
- Mycobacterium bovis (strain ATCC BAA-935 / AF2122/97): tpiA (P66941)
- Mycobacterium bovis (strain BCG / Pasteur 1173P2): tpiA (A1KIM7)
- Mycobacterium leprae (strain TN): tpiA (P46711)
- Mycobacterium marinum (strain ATCC BAA-535 / M): tpiA (B2HP86)
- Mycobacterium sp. (strain JLS): tpiA (A3PZA3)
- Mycobacterium sp. (strain KMS): tpiA (A1UFP1)
- Mycobacterium sp. (strain MCS): tpiA (Q1B9C0)
- Mycobacterium tuberculosis (strain ATCC 25177 / H37Ra): tpiA (A5U2E0)
- Mycobacterium tuberculosis (strain ATCC 25618 / H37Rv): tpiA (P9WG43)
- Mycobacterium tuberculosis (strain CDC 1551 / Oshkosh): tpiA (P9WG42)
- Mycobacterium ulcerans (strain Agy99): tpiA (A0PPN4)
- Mycobacteroides abscessus (strain ATCC 19977 / DSM 44196 / CCUG 20993 / CIP 104536 / JCM 13569 / NCTC 13031 / TMC 1543 / L948) (Mycobacterium abscessus): tpiA (B1MC85)
- Mycolicibacterium gilvum (strain PYR-GCK) (Mycobacterium gilvum (strain PYR-GCK)): tpiA (A4TC25)
- Mycolicibacterium paratuberculosis (strain ATCC BAA-968 / K-10) (Mycobacterium paratuberculosis): tpiA (Q741C5)
- Mycolicibacterium vanbaalenii (strain DSM 7251 / JCM 13017 / BCRC 16820 / KCTC 9966 / NRRL B-24157 / PYR-1) (Mycobacterium vanbaalenii): tpiA (A1T8L2)
- Mycoplasma capricolum subsp. capricolum (strain California kid / ATCC 27343 / NCTC 10154): tpiA (Q2SRB2)
- Mycoplasma mobile (strain ATCC 43663 / 163K / NCTC 11711) (Mesomycoplasma mobile): tpiA (Q6KHM5)
- Mycoplasma mycoides subsp. mycoides SC (strain CCUG 32753 / NCTC 10114 / PG1): tpiA (Q6MSF2)
- Mycoplasmoides gallisepticum (strain R(low / passage 15 / clone 2)) (Mycoplasma gallisepticum): tpiA (Q7NAQ4)
- Mycoplasmoides genitalium (strain ATCC 33530 / DSM 19775 / NCTC 10195 / G37) (Mycoplasma genitalium): tpiA (P47670)
- Mycoplasmoides pirum (Mycoplasma pirum): tpiA (P47721)
- Mycoplasmoides pneumoniae (strain ATCC 29342 / M129 / Subtype 1) (Mycoplasma pneumoniae): tpiA (P78010)
- Mycoplasmopsis agalactiae (strain NCTC 10123 / CIP 59.7 / PG2) (Mycoplasma agalactiae): tpiA (A5IYV3)
- Mycoplasmopsis pulmonis (strain UAB CTIP) (Mycoplasma pulmonis): tpiA (Q98QA8)
- Mycoplasmopsis synoviae (strain 53) (Mycoplasma synoviae): tpiA (Q4A5S6)
- Myxococcus xanthus (strain DK1622): tpiA (Q1D8I9)
- Natranaerobius thermophilus (strain ATCC BAA-1301 / DSM 18059 / JW/NM-WN-LF): tpiA (B2A6Z3)
- Neisseria meningitidis serogroup A / serotype 4A (strain DSM 15465 / Z2491): tpiA (Q9JW31)
- Neisseria meningitidis serogroup B (strain ATCC BAA-335 / MC58): tpiA (Q9JXT8)
- Neurospora crassa (strain ATCC 24698 / 74-OR23-1A / CBS 708.71 / DSM 1257 / FGSC 987): tpi-1 (Q7S2Z9)
- Nicotiana plumbaginifolia (Leadwort-leaved tobacco) (Tex-Mex tobacco): P19118
- Nitratidesulfovibrio vulgaris (strain ATCC 29579 / DSM 644 / CCUG 34227 / NCIMB 8303 / VKM B-1760 / Hildenborough) (Desulfovibrio vulgaris): tpiA (Q72BF9)
- Nitratidesulfovibrio vulgaris (strain DP4) (Desulfovibrio vulgaris): tpiA (A1VDB2)
- Nitratidesulfovibrio vulgaris (strain DSM 19637 / Miyazaki F) (Desulfovibrio vulgaris): tpiA (B8DJI3)
- Nitratiruptor sp. (strain SB155-2): tpiA (A6Q538)
- Nitrosococcus oceani (strain ATCC 19707 / BCRC 17464 / JCM 30415 / NCIMB 11848 / C-107): tpiA (Q3J827)
- Nitrosomonas europaea (strain ATCC 19718 / CIP 103999 / KCTC 2705 / NBRC 14298): tpiA (Q82TU1)
- Nitrosomonas eutropha (strain DSM 101675 / C91 / Nm57): tpiA (Q0AHK2)
- Nocardia farcinica (strain IFM 10152): tpiA (Q5YTQ6)
- Nostoc punctiforme (strain ATCC 29133 / PCC 73102): tpiA (B2JA20)
- Nostoc sp. (strain PCC 7120 / SAG 25.82 / UTEX 2576): tpiA (Q8YP17)
- Oceanobacillus iheyensis (strain DSM 14371 / CIP 107618 / JCM 11309 / KCTC 3954 / HTE831): tpiA (Q8ENP4)
- Oleidesulfovibrio alaskensis (strain ATCC BAA-1058 / DSM 17464 / G20) (Desulfovibrio alaskensis): tpiA (Q30ZW0)
- Onion yellows phytoplasma (strain OY-M): tpiA (Q6YR48)
- Orientia tsutsugamushi (strain Boryong) (Rickettsia tsutsugamushi): tpiA (A5CC41)
- Orientia tsutsugamushi (strain Ikeda) (Rickettsia tsutsugamushi): tpiA (B3CTU9)
- Oryctolagus cuniculus (Rabbit): TPI1 (P00939)
- Oryza sativa subsp. japonica (Rice): TPI (P48494)
- Oryzias latipes (Japanese rice fish) (Japanese killifish): tpi1 (Q589R5)
- Pan troglodytes (Chimpanzee): TPI1 (P60175)
- Parabacteroides distasonis (strain ATCC 8503 / DSM 20701 / CIP 104284 / JCM 5825 / NCTC 11152): tpiA (A6LFF0)
- Paracidovorax citrulli (strain AAC00-1) (Acidovorax citrulli): tpiA (A1TLL4)
- Paracoccidioides lutzii (strain ATCC MYA-826 / Pb01) (Paracoccidioides brasiliensis): TPI1 (Q96VN5)
- Parasynechococcus marenigrum (strain WH8102): tpiA (Q7U804)
- Pasteurella multocida (strain Pm70): tpiA (P57936)
- Pectobacterium atrosepticum (strain SCRI 1043 / ATCC BAA-672) (Erwinia carotovora subsp. atroseptica): tpiA (Q6CZ81)
- Pediococcus pentosaceus (strain ATCC 25745 / CCUG 21536 / LMG 10740 / 183-1w): tpiA (Q03GW6)
- Pelobacter propionicus (strain DSM 2379 / NBRC 103807 / OttBd1): tpiA (A1APN8)
- Pelodictyon phaeoclathratiforme (strain DSM 5477 / BU-1): tpiA (B4SBF7)
- Petunia hybrida (Petunia): TPIP1 (P48495)
- Phocaeicola vulgatus (strain ATCC 8482 / DSM 1447 / JCM 5826 / CCUG 4940 / NBRC 14291 / NCTC 11154) (Bacteroides vulgatus): tpiA (A6KXL2)
- Photorhabdus laumondii subsp. laumondii (strain DSM 15139 / CIP 105565 / TT01) (Photorhabdus luminescens subsp. laumondii): tpiA (Q7MYB3)
- Phytoplasma australiense: tpiA (B1VA75)
- Picosynechococcus sp. (strain ATCC 27264 / PCC 7002 / PR-6) (Agmenellum quadruplicatum): tpiA (B1XPX4)
- Pinus pinaster (Maritime pine): P81666
- Plasmodium falciparum: TPI (Q07412)
- Plasmodium falciparum (isolate 3D7): TPI (Q7KQM0)
- Platanus orientalis (Oriental plane-tree): P85814
- Polynucleobacter asymbioticus (strain DSM 18221 / CIP 109841 / QLW-P1DMWA-1) (Polynucleobacter necessarius subsp. asymbioticus): tpiA (A4SXQ5)
- Polynucleobacter necessarius subsp. necessarius (strain STIR1): tpiA (B1XUJ6)
- Pongo abelii (Sumatran orangutan) (Pongo pygmaeus abelii): TPI1 (Q5R928)
- Porphyromonas gingivalis (strain ATCC 33277 / DSM 20709 / CIP 103683 / JCM 12257 / NCTC 11834 / 2561): tpiA (B2RII9)
- Porphyromonas gingivalis (strain ATCC BAA-308 / W83): tpiA (Q7MWI7)
- Priestia megaterium (strain DSM 319 / IMG 1521) (Bacillus megaterium): tpiA (P35144)
- Procambarus clarkii (Red swamp crayfish) (Cambarus clarkii): F5A6E9
- Prochlorococcus marinus (strain AS9601): tpiA (A2BRB4)
- Prochlorococcus marinus (strain MIT 9211): tpiA (A9BAK7)
- Prochlorococcus marinus (strain MIT 9215): tpiA (A8G507)
- Prochlorococcus marinus (strain MIT 9301): tpiA (A3PD39)
- Prochlorococcus marinus (strain MIT 9303): tpiA (A2C9H8)
- Prochlorococcus marinus (strain MIT 9312): tpiA (Q31AR4)
- Prochlorococcus marinus (strain MIT 9313): tpiA (Q7V7D2)
- Prochlorococcus marinus (strain MIT 9515): tpiA (A2BWF0)
- Prochlorococcus marinus (strain NATL1A): tpiA (A2C2B2)
- Prochlorococcus marinus (strain NATL2A): tpiA (Q46KV4)
- Prochlorococcus marinus (strain SARG / CCMP1375 / SS120): tpiA (Q7VC41)
- Prochlorococcus marinus subsp. pastoris (strain CCMP1986 / NIES-2087 / MED4): tpiA (Q7V1N4)
- Prosthecochloris aestuarii (strain DSM 271 / SK 413): tpiA (B4S9B0)
- Proteus mirabilis (strain HI4320): tpiA (B4F161)
- Protochlamydia amoebophila (strain UWE25): tpiA (Q6MD24)
- Pseudoalteromonas translucida (strain TAC 125): tpiA (Q3IE60)
- Pseudomonas aeruginosa (strain ATCC 15692 / DSM 22644 / CIP 104116 / JCM 14847 / LMG 12228 / 1C / PRS 101 / PAO1): tpiA (Q9HV51)
- Pseudomonas aeruginosa (strain LESB58): tpiA (B7V1G0)
- Pseudomonas aeruginosa (strain UCBPP-PA14): tpiA (Q02FS4)
- Pseudomonas entomophila (strain DSM 28517 / CCUG 61470 / CECT 7985 / L48): tpiA (Q1IF47)
- Pseudomonas fluorescens (strain ATCC BAA-477 / NRRL B-23932 / Pf-5): tpiA (Q4KIF9)
- Pseudomonas fluorescens (strain Pf0-1): tpiA (Q3KI88)
- Pseudomonas paraeruginosa (strain DSM 24068 / PA7) (Pseudomonas aeruginosa (strain PA7)): tpiA (A6VCK5)
- Pseudomonas putida (strain ATCC 47054 / DSM 6125 / CFBP 8728 / NCIMB 11950 / KT2440): tpiA (Q88DV4)
- Pseudomonas putida (strain ATCC 700007 / DSM 6899 / JCM 31910 / BCRC 17059 / LMG 24140 / F1): tpiA (A5W991)
- Pseudomonas putida (strain GB-1): tpiA (B0KHY2)
- Pseudomonas putida (strain W619): tpiA (B1J266)
- Pseudomonas savastanoi pv. phaseolicola (strain 1448A / Race 6) (Pseudomonas syringae pv. phaseolicola (strain 1448A / Race 6)): tpiA (Q48E73)
- Pseudomonas syringae pv. syringae (strain B728a): tpiA (P95576)
- Pseudomonas syringae pv. tomato (strain ATCC BAA-871 / DC3000): tpiA (Q87WQ1)
- Psychrobacter arcticus (strain DSM 17307 / VKM B-2377 / 273-4): tpiA (Q4FVL9)
- Psychrobacter cryohalolentis (strain ATCC BAA-1226 / DSM 17306 / VKM B-2378 / K5): tpiA (Q1QEP9)
- Psychrobacter sp. (strain PRwf-1): tpiA (A5WBS1)
- Psychromonas ingrahamii (strain DSM 17664 / CCUG 51855 / 37): tpiA (A1SWS5)
- Pyrobaculum aerophilum (strain ATCC 51768 / DSM 7523 / JCM 9630 / CIP 104966 / NBRC 100827 / IM2): tpiA (Q8ZX28)
- Pyrobaculum arsenaticum (strain DSM 13514 / JCM 11321 / PZ6): tpiA (A4WIJ6)
- Pyrobaculum calidifontis (strain DSM 21063 / JCM 11548 / VA1): tpiA (A3MUC6)
- Pyrobaculum islandicum (strain DSM 4184 / JCM 9189 / GEO3): tpiA (A1RUV7)
- Pyrococcus abyssi (strain GE5 / Orsay): tpiA (Q9UXX2)
- Pyrococcus furiosus (strain ATCC 43587 / DSM 3638 / JCM 8422 / Vc1): tpiA (P62002)
- Pyrococcus horikoshii (strain ATCC 700860 / DSM 12428 / JCM 9974 / NBRC 100139 / OT-3): tpiA (O59536)
- Pyrococcus woesei: tpiA (P62003)
- Ralstonia nicotianae (strain ATCC BAA-1114 / GMI1000) (Ralstonia solanacearum): tpiA (Q8XXP9)
- Rattus norvegicus (Rat): Tpi1 (P48500)
- Rhizobium etli (strain ATCC 51251 / DSM 11541 / JCM 21823 / NBRC 15573 / CFN 42): tpiA (Q2K869), tpiA (P96985)
- Rhizobium meliloti (strain 1021) (Ensifer meliloti) (Sinorhizobium meliloti): tpiA (Q92QA1)
- Rhodococcus jostii (strain RHA1): tpiA (Q0S0J3)
- Rhodopirellula baltica (strain DSM 10527 / NCIMB 13988 / SH1): tpiA (Q7UP89)
- Rhodopseudomonas palustris (strain BisA53): tpiA (Q07NF3)
- Rhodopseudomonas palustris (strain BisB18): tpiA (Q215B4)
- Roseiflexus castenholzii (strain DSM 13941 / HLO8): tpiA (A7NI03)
- Roseiflexus sp. (strain RS-1): tpiA (A5UZW4)
- Rubrobacter xylanophilus (strain DSM 9941 / JCM 11954 / NBRC 16129 / PRD-1): tpiA (Q1AUH8)
- Ruegeria pomeroyi (strain ATCC 700808 / DSM 15171 / DSS-3) (Silicibacter pomeroyi): tpiA (Q5LQ75)
- Ruegeria sp. (strain TM1040) (Silicibacter sp.): tpiA (Q1GIL9)
- Ruthia magnifica subsp. Calyptogena magnifica: tpiA (A1AXX3)
- Saccharolobus solfataricus (strain ATCC 35092 / DSM 1617 / JCM 11322 / P2) (Sulfolobus solfataricus): tpiA (Q97VM8)
- Saccharomyces cerevisiae (strain ATCC 204508 / S288c) (Baker's yeast): TPI1 (P00942)
- Saccharopolyspora erythraea (strain ATCC 11635 / DSM 40517 / JCM 4748 / NBRC 13426 / NCIMB 8594 / NRRL 2338): tpiA (A4FBM6)
- Salmonella agona (strain SL483): tpiA (B5F0R2)
- Salmonella choleraesuis (strain SC-B67): tpiA (Q57HD6)
- Salmonella dublin (strain CT_02021853): tpiA (B5FPS9)
- Salmonella enteritidis PT4 (strain P125109): tpiA (B5QX14)
- Salmonella gallinarum (strain 287/91 / NCTC 13346): tpiA (B5RF90)
- Salmonella heidelberg (strain SL476): tpiA (B4TCL7)
- Salmonella newport (strain SL254): tpiA (B4T0S7)
- Salmonella paratyphi A (strain AKU_12601): tpiA (B5BJJ8)
- Salmonella paratyphi A (strain ATCC 9150 / SARB42): tpiA (Q5PJE0)
- Salmonella paratyphi B (strain ATCC BAA-1250 / SPB7): tpiA (A9MZG8)
- Salmonella schwarzengrund (strain CVM19633): tpiA (B4TPU2)
- Salmonella typhi: tpiA (Q8Z2Y2)
- Salmonella typhimurium (strain LT2 / SGSC1412 / ATCC 700720): tpiA (Q8ZKP7)
- Schistosoma japonicum (Blood fluke): TPI (Q27775)
- Schistosoma mansoni (Blood fluke): TPI (P48501)
- Schizosaccharomyces pombe (strain 972 / ATCC 24843) (Fission yeast): tpi1 (P07669)
- Scylla paramamosain (Mud crab): A0A1L5YRA2
- Secale cereale (Rye): P46225, P46226
- Serratia proteamaculans (strain 568): tpiA (A8GLA8)
- Shewanella amazonensis (strain ATCC BAA-1098 / SB2B): tpiA (A1S458)
- Shewanella baltica (strain OS155 / ATCC BAA-1091): tpiA (A3D7L0)
- Shewanella baltica (strain OS185): tpiA (A6WRH2)
- Shewanella baltica (strain OS195): tpiA (A9KZX5)
- Shewanella denitrificans (strain OS217 / ATCC BAA-1090 / DSM 15013): tpiA (Q12QI5)
- Shewanella frigidimarina (strain NCIMB 400): tpiA (Q086H6)
- Shewanella halifaxensis (strain HAW-EB4): tpiA (B0TQA6)
- Shewanella loihica (strain ATCC BAA-1088 / PV-4): tpiA (A3QGU9)
- Shewanella oneidensis (strain ATCC 700550 / JCM 31522 / CIP 106686 / LMG 19005 / NCIMB 14063 / MR-1): tpiA (Q8EHL9)
- Shewanella pealeana (strain ATCC 700345 / ANG-SQ1): tpiA (A8H744)
- Shewanella piezotolerans (strain WP3 / JCM 13877): tpiA (B8CKG9)
- Shewanella putrefaciens (strain CN-32 / ATCC BAA-453): tpiA (A4Y9C4)
- Shewanella sediminis (strain HAW-EB3): tpiA (A8FYS4)
- Shewanella sp. (strain ANA-3): tpiA (A0KTZ2)
- Shewanella sp. (strain MR-4): tpiA (Q0HLG5)
- Shewanella sp. (strain MR-7): tpiA (Q0HXR9)
- Shewanella sp. (strain W3-18-1): tpiA (A1RGX1)
- Shewanella woodyi (strain ATCC 51908 / MS32): tpiA (B1KRR4)
- Shigella boydii serotype 18 (strain CDC 3083-94 / BS512): tpiA (B2TVR1)
- Shigella boydii serotype 4 (strain Sb227): tpiA (Q31U71)
- Shigella dysenteriae serotype 1 (strain Sd197): tpiA (Q32A84)
- Shigella flexneri: tpiA (P0A861)
- Shigella flexneri serotype 5b (strain 8401): tpiA (Q0SZA9)
- Shigella sonnei (strain Ss046): tpiA (Q3YV59)
- Shouchella clausii (strain KSM-K16) (Alkalihalobacillus clausii): tpiA (Q5WDK7)
- Sodalis glossinidius (strain morsitans): tpiA (Q2NQX4)
- Solibacter usitatus (strain Ellin6076): tpiA (Q01SE4)
- Spinacia oleracea (Spinach): TPIP1 (P48496)
- Staphylococcus aureus: tpiA (P68823)
- Staphylococcus aureus (strain COL): tpiA (Q5HHP3)
- Staphylococcus aureus (strain JH1): tpiA (A6TZQ3)
- Staphylococcus aureus (strain JH9): tpiA (A5IQX8)
- Staphylococcus aureus (strain MRSA252): tpiA (Q6GIL6)
- Staphylococcus aureus (strain MSSA476): tpiA (Q6GB56)
- Staphylococcus aureus (strain MW2): tpiA (P68824)
- Staphylococcus aureus (strain Mu3 / ATCC 700698): tpiA (A7WZS8)
- Staphylococcus aureus (strain Mu50 / ATCC 700699): tpiA (P68822)
- Staphylococcus aureus (strain N315): tpiA (P99133)
- Staphylococcus aureus (strain NCTC 8325 / PS 47): tpiA (Q2G030)
- Staphylococcus aureus (strain Newman): tpiA (A6QF83)
- Staphylococcus aureus (strain USA300 / TCH1516): tpiA (A8Z1A2)
- Staphylococcus aureus (strain USA300): tpiA (Q2FIL9)
- Staphylococcus aureus (strain bovine RF122 / ET3-1): tpiA (Q2YSF0)
- Staphylococcus epidermidis (strain ATCC 12228 / FDA PCI 1200): tpiA (Q8CTD5)
- Staphylococcus epidermidis (strain ATCC 35984 / DSM 28319 / BCRC 17069 / CCUG 31568 / BM 3577 / RP62A): tpiA (Q5HQV2)
- Staphylococcus haemolyticus (strain JCSC1435): tpiA (Q4L4K5)
- Staphylococcus saprophyticus subsp. saprophyticus (strain ATCC 15305 / DSM 20229 / NCIMB 8711 / NCTC 7292 / S-41): tpiA (Q49W01)
- Stellaria longipes (Longstalk starwort) (Alsine longipes): TPI (P48497)
- Stenotrophomonas maltophilia (strain K279a): tpiA (B2FNY1)
- Stenotrophomonas maltophilia (strain R551-3): tpiA (B4SQT8)
- Streptococcus agalactiae serotype III (strain NEM316): tpiA (Q8E644)
- Streptococcus agalactiae serotype Ia (strain ATCC 27591 / A909 / CDC SS700): tpiA (Q3K1U3)
- Streptococcus agalactiae serotype V (strain ATCC BAA-611 / 2603 V/R): tpiA (Q8E0H0)
- Streptococcus equi subsp. zooepidemicus (strain MGCS10565): tpiA (B4U3U0)
- Streptococcus gordonii (strain Challis / ATCC 35105 / BCRC 15272 / CH1 / DL1 / V288): tpiA (A8AWA1)
- Streptococcus mutans serotype c (strain ATCC 700610 / UA159): tpiA (P72484)
- Streptococcus pneumoniae (strain ATCC BAA-255 / R6): tpiA (P66943)
- Streptococcus pneumoniae (strain Hungary19A-6): tpiA (B1ICZ4)
- Streptococcus pneumoniae serotype 19F (strain G54): tpiA (B5E6L7)
- Streptococcus pneumoniae serotype 2 (strain D39 / NCTC 7466): tpiA (Q04JH4)
- Streptococcus pneumoniae serotype 4 (strain ATCC BAA-334 / TIGR4): tpiA (P66942)
- Streptococcus pyogenes serotype M1: tpiA (P69887)
- Streptococcus pyogenes serotype M12 (strain MGAS2096): tpiA (Q1JCT5)
- Streptococcus pyogenes serotype M12 (strain MGAS9429): tpiA (Q1JMR2)
- Streptococcus pyogenes serotype M18 (strain MGAS8232): tpiA (Q8P1W3)
- Streptococcus pyogenes serotype M2 (strain MGAS10270): tpiA (Q1JHV5)
- Streptococcus pyogenes serotype M28 (strain MGAS6180): tpiA (Q48UK4)
- Streptococcus pyogenes serotype M3 (strain ATCC BAA-595 / MGAS315): tpiA (P0DG10)
- Streptococcus pyogenes serotype M3 (strain SSI-1): tpiA (P0DG11)
- Streptococcus pyogenes serotype M4 (strain MGAS10750): tpiA (Q1J7N3)
- Streptococcus pyogenes serotype M49 (strain NZ131): tpiA (B5XKI2)
- Streptococcus pyogenes serotype M5 (strain Manfredo): tpiA (A2RFQ3)
- Streptococcus pyogenes serotype M6 (strain ATCC BAA-946 / MGAS10394): tpiA (Q5XD48)
- Streptococcus suis (strain 05ZYH33): tpiA (A4VTQ8)
- Streptococcus suis (strain 98HAH33): tpiA (A4VZZ4)
- Streptococcus thermophilus (strain ATCC BAA-250 / LMG 18311): tpiA (Q8VVC1)
- Streptococcus thermophilus (strain ATCC BAA-491 / LMD-9): tpiA (Q03LW9)
- Streptococcus thermophilus (strain CNRZ 1066): tpiA (Q5M100)
- Streptomyces avermitilis (strain ATCC 31267 / DSM 46492 / JCM 5070 / NBRC 14893 / NCIMB 12804 / NRRL 8165 / MA-4680): tpiA (Q829W1)
- Streptomyces coelicolor (strain ATCC BAA-471 / A3(2) / M145): tpiA (Q9Z520)
- Stutzerimonas stutzeri (strain A1501) (Pseudomonas stutzeri): tpiA (A4VPP4)
- Sulfolobus acidocaldarius (strain ATCC 33909 / DSM 639 / JCM 8929 / NBRC 15157 / NCIMB 11770): tpiA (Q4JCD8)
- Sulfurimonas denitrificans (strain ATCC 33889 / DSM 1251) (Thiomicrospira denitrificans (strain ATCC 33889 / DSM 1251)): tpiA (Q30PQ5)
- Sulfurisphaera tokodaii (strain DSM 16993 / JCM 10545 / NBRC 100140 / 7) (Sulfolobus tokodaii): tpiA (Q96YZ9)
- Sulfurovum sp. (strain NBC37-1): tpiA (A6QCD3)
- Sus scrofa (Pig): TPI1 (Q29371)
- Symbiobacterium thermophilum (strain DSM 24528 / JCM 14929 / IAM 14863 / T): tpiA (Q67SW4)
- Synechococcus sp. (strain CC9311): tpiA (Q0IAV3)
- Synechococcus sp. (strain CC9902): tpiA (Q3AYN1)
- Synechococcus sp. (strain JA-2-3B'a(2-13)) (Cyanobacteria bacterium Yellowstone B-Prime): tpiA (Q2JJQ9)
- Synechococcus sp. (strain JA-3-3Ab) (Cyanobacteria bacterium Yellowstone A-Prime): tpiA (Q2JX75)
- Synechococcus sp. (strain RCC307): tpiA (A5GSL8)
- Synechococcus sp. (strain WH7803): tpiA (A5GLP6)
- Synechocystis sp. (strain ATCC 27184 / PCC 6803 / Kazusa): tpiA (Q59994)
- Syntrophotalea carbinolica (strain DSM 2380 / NBRC 103641 / GraBd1) (Pelobacter carbinolicus): tpiA (Q3A4X5)
- Taenia solium (Pork tapeworm): Q9GTX8
- Thermoanaerobacter pseudethanolicus (strain ATCC 33223 / 39E) (Clostridium thermohydrosulfuricum): tpiA (B0K880)
- Thermoanaerobacter sp. (strain X514): tpiA (B0K6X4)
- Thermococcus kodakarensis (strain ATCC BAA-918 / JCM 12380 / KOD1) (Pyrococcus kodakaraensis (strain KOD1)): tpiA (Q5JHG3)
- Thermodesulfovibrio yellowstonii (strain ATCC 51303 / DSM 11347 / YP87): tpiA (B5YL53)
- Thermoplasma acidophilum (strain ATCC 25905 / DSM 1728 / JCM 9062 / NBRC 15155 / AMRC-C165): tpiA (Q9HLB6)
- Thermoplasma volcanium (strain ATCC 51530 / DSM 4299 / JCM 9571 / NBRC 15438 / GSS1): tpiA (Q978V5)
- Thermoproteus tenax (strain ATCC 35583 / DSM 2078 / JCM 9277 / NBRC 100435 / Kra 1): tpiA (Q8NKN9)
- Thermosynechococcus vestitus (strain NIES-2133 / IAM M-273 / BP-1): tpiA (Q8DKA0)
- Thermotoga maritima (strain ATCC 43589 / DSM 3109 / JCM 10099 / NBRC 100826 / MSB8): pgk/tpi (P36204)
- Thermus thermophilus (strain ATCC 27634 / DSM 579 / HB8): tpiA (Q5SJR1)
- Thermus thermophilus (strain ATCC BAA-163 / DSM 7039 / HB27): tpiA (Q72K37)
- Thiobacillus denitrificans (strain ATCC 25259 / T1): tpiA (Q3SJQ7)
- Treponema denticola (strain ATCC 35405 / DSM 14222 / CIP 103919 / JCM 8153 / KCTC 15104): tpiA (Q73NB9)
- Treponema pallidum (strain DSM 117211 / Nichols): tpiA (O83548)
- Treponema pallidum subsp. pallidum (strain SS14): tpiA (B2S3C9)
- Trichlorobacter lovleyi (strain ATCC BAA-1151 / DSM 17278 / SZ) (Geobacter lovleyi): tpiA (B3E9Q8)
- Trichodesmium erythraeum (strain IMS101): tpiA (Q115Y7)
- Trichormus variabilis (strain ATCC 29413 / PCC 7937) (Anabaena variabilis): tpiA (Q3M7Y8)
- Tropheryma whipplei (strain TW08/27) (Whipple's bacillus): tpiA (Q83HP9)
- Tropheryma whipplei (strain Twist) (Whipple's bacillus): tpiA (Q83GI1)
- Trypanosoma brucei brucei: P04789
- Trypanosoma cruzi: P52270
- Ureaplasma parvum serovar 3 (strain ATCC 27815 / 27 / NCTC 11736): tpiA (B1AIG9)
- Ureaplasma parvum serovar 3 (strain ATCC 700970): tpiA (Q9PQW2)
- Vesicomyosocius okutanii subsp. Calyptogena okutanii (strain HA): tpiA (A5CVF7)
- Vibrio cholerae serotype O1 (strain ATCC 39315 / El Tor Inaba N16961): tpiA (Q9KNR1)
- Vibrio parahaemolyticus serotype O3:K6 (strain RIMD 2210633): tpiA (Q87T31)
- Vibrio sp. (strain ANT-300): tpiA (Q56738)
- Vibrio vulnificus (strain CMCP6): tpiA (Q8DCQ3)
- Vibrio vulnificus (strain YJ016): tpiA (Q7MH47)
- Wigglesworthia glossinidia brevipalpis: tpiA (Q8D2T0)
- Wolbachia pipientis subsp. Culex pipiens (strain wPip): tpiA (B3CPY7)
- Wolbachia pipientis wMel: tpiA (Q73IR2)
- Wolbachia sp. subsp. Brugia malayi (strain TRS): tpiA (Q5GSM8)
- Wolinella succinogenes (strain ATCC 29543 / DSM 1740 / CCUG 13145 / JCM 31913 / LMG 7466 / NCTC 11488 / FDC 602W) (Vibrio succinogenes): tpiA (Q7MA77)
- Xanthobacter flavus: tpiA (P96190)
- Xanthobacter versatilis: tpiA (A7INK7)
- Xanthomonas campestris pv. campestris (strain 8004): tpiA (Q4UWC0)
- Xanthomonas campestris pv. campestris (strain ATCC 33913 / DSM 3586 / NCPPB 528 / LMG 568 / P 25): tpiA (Q8P7T0)
- Xanthomonas citri pv. citri (strain 306): tpiA (Q8PJ38)
- Xanthomonas euvesicatoria pv. vesicatoria (strain 85-10) (Xanthomonas campestris pv. vesicatoria): tpiA (Q3BRM7)
- Xanthomonas oryzae pv. oryzae (strain MAFF 311018): tpiA (Q2P0V3)
- Xanthomonas oryzae pv. oryzae (strain PXO99A): tpiA (B2SVM1)
- Xenopus laevis (African clawed frog): tpi1 (Q7ZWN5)
- Xenopus tropicalis (Western clawed frog) (Silurana tropicalis): tpi1 (B0BM40)
- Xylella fastidiosa (strain 9a5c): tpiA (Q9PGJ7)
- Xylella fastidiosa (strain M12): tpiA (B0U1W3)
- Xylella fastidiosa (strain M23): tpiA (B2I782)
- Xylella fastidiosa (strain Temecula1 / ATCC 700964): tpiA (Q87EQ7)
- Yarrowia lipolytica (strain CLIB 122 / E 150) (Yeast) (Candida lipolytica): TPI1 (Q6C2T9)
- Yersinia enterocolitica serotype O:8 / biotype 1B (strain NCTC 13174 / 8081): tpiA (A1JHZ7)
- Yersinia pestis: tpiA (Q8ZJK9)
- Yersinia pestis (strain Pestoides F): tpiA (A4TSA1)
- Yersinia pestis bv. Antiqua (strain Angola): tpiA (A9R6B0)
- Yersinia pestis bv. Antiqua (strain Antiqua): tpiA (Q1C2A4)
- Yersinia pestis bv. Antiqua (strain Nepal516): tpiA (Q1CD40)
- Yersinia pseudotuberculosis serotype I (strain IP32953): tpiA (Q66GA1)
- Yersinia pseudotuberculosis serotype IB (strain PB1/+): tpiA (B2JZB1)
- Yersinia pseudotuberculosis serotype O:1b (strain IP 31758): tpiA (A7FCW8)
- Yersinia pseudotuberculosis serotype O:3 (strain YPIII): tpiA (B1JQ90)
- Zea mays (Maize): P12863
- Zygosaccharomyces bailii: TPI1 (Q9C401)

This is EC 5.3.1.1, triose-phosphate isomerase.
Other names: phosphotriose isomerase; triosephosphate isomerase; triosephosphate mutase; triose phosphoisomerase
Class: Isomerases (EC 5.-.-.-) > Intramolecular oxidoreductases (EC 5.3.-.-) > Interconverting aldoses and ketoses (EC 5.3.1.-) (part 2 of 2)
